dTDP-4-amino-4,6-dideoxy-D-galactose acyltransferase
EC 2.3.1.210
Class: Transferases > Acyltransferases > Transferring groups other than aminoacyl groups
Systematic name: acetyl-CoA:dTDP-4-amino-4,6-dideoxy-alpha-D-galactose N-acetyltransferase
Also called: TDP-fucosamine acetyltransferase; WecD; RffC

[Reaction]
- acetyl-CoA + dTDP-4-amino-4,6-dideoxy-alpha-D-galactose = CoA + dTDP-4-acetamido-4,6-dideoxy-alpha-D-galactose

[Reactions in KEGG]
- Acetyl-CoA + dTDP-4-amino-4,6-dideoxy-D-galactose <=> CoA + dTDP-4-acetamido-4,6-dideoxy-alpha-D-galactose (R10142)

[Substrates]
- acetyl-CoA; dTDP-4-amino-4,6-dideoxy-alpha-D-galactose

[Products]
- CoA; dTDP-4-acetamido-4,6-dideoxy-alpha-D-galactose

[Pathways]
- O-Antigen nucleotide sugar biosynthesis (map00541)
- Metabolic pathways (map01100)

[Comment]
- The product, TDP-4-acetamido-4,6-dideoxy-D-galactose, is utilized in the biosynthesis of enterobacterial common antigen (ECA).

[Orthologs]
- dTDP-4-amino-4,6-dideoxy-D-galactose acyltransferase (rffC, wecD, K16704): E. coli rffC

[History]
- EC 2.3.1.210 created 2012

[References]
- Hung MN et al. Crystal structure of TDP-fucosamine acetyltransferase (WecD) from Escherichia coli, an enzyme required for enterobacterial common antigen synthesis. J Bacteriol 188:5606-17 (2006) PMID:16855251
